# Ubiquitin carboxyl-terminal hydrolase 1 (gene USP1, UniProt O94782, HMDBP10123, locus 1p31.3); also called Deubiquitinating enzyme 1, Ubiquitin thiolesterase 1, Ubiquitin-specific-processing protease 1, hUBP

Organism: Homo sapiens
Type: enzyme
EC: 3.4.19.12
Location: Nucleus
General function: Involved in ubiquitin thiolesterase activity
Specific function: Negative regulator of DNA damage repair which specifically deubiquitinates monoubiquitinated FANCD2. Also involved in PCNA-mediated translesion synthesis (TLS) by deubiquitinating monoubiquitinated PCNA. Has almost no deubiquitinating activity by itself and requires the interaction with WDR48 to have a high activity
Domains: UCH (PF00443)

## Associated metabolites
Water

## Gene Ontology
Function: ubiquitin thiolesterase activity; thiolester hydrolase activity; hydrolase activity; catalytic activity; hydrolase activity, acting on ester bonds
Process: metabolic process; catabolic process; macromolecule catabolic process; cellular macromolecule catabolic process; modification-dependent macromolecule catabolic process; modification-dependent protein catabolic process; ubiquitin-dependent protein catabolic process

## References
PMID 15489334, PMID 18669648, PMID 17924679, PMID 19413330, PMID 11230166, PMID 17525332, PMID 9806842, PMID 15694335, PMID 16531995, PMID 18082604